Lipoteichoic acid biosynthesis in Lacticaseibacillus rhamnosus (Lactobacillus rhamnosus)

Class: Cell wall biogenesis

Member: D-alanine--D-alanyl carrier protein ligase, gene dltA, UniProt P35854, EC 6.2.1.54
  holo-[D-alanyl-carrier protein] + D-alanine + ATP = D-alanyl-[D-alanyl-carrier protein] + AMP + diphosphate [RHEA:55132]
  Location: Cytoplasm
  Evidence for the pathway: by sequence model
Member: Teichoic acid D-alanyltransferase, gene dltB, UniProt P35855, EC 2.3.1.-
  Location: Cell membrane; Multi-pass membrane protein
  Function: O-acyltransferase that catalyzes D-alanylation of both teichoic acid and lipoteichoic acid (LTA). D-alanylation of LTA plays an important role in modulating the properties of the cell wall in Gram-positive bacteria, influencing the net charge of the cell wall. Catalyzes D-alanylation from DltC carrier protein.
  Evidence for the pathway: by similarity
Member: D-alanyl carrier protein, gene dltC, UniProt P55153
  Location: Cytoplasm
  Function: Carrier protein involved in the D-alanylation of lipoteichoic acid (LTA). The loading of thioester-linked D-alanine onto DltC is catalyzed by D-alanine--D-alanyl carrier protein ligase DltA. The DltC-carried D-alanyl group is further transferred to cell membrane phosphatidylglycerol (PG) by forming an ester bond, probably catalyzed by DltD. D-alanylation of LTA plays an important role in modulating the properties of the cell wall in Gram-positive bacteria, influencing the net charge of the cell wall.
  Evidence for the pathway: by sequence model
Member: Protein DltD, gene dltD, UniProt P55154
  Location: Cell membrane; Single-pass type II membrane protein; Extracellular side
  Function: Involved in the D-alanylation of lipoteichoic acid (LTA). Could be responsible for the transfer of DltC-carried D-alanyl groups to cell membrane phosphatidylglycerol (PG), or alternatively of D-alanine residues from D-Ala-undecaprenol phosphate to the poly(glycerophosphate) chains of LTA. D-alanylation of LTA plays an important role in modulating the properties of the cell wall in Gram-positive bacteria, influencing the net charge of the cell wall.
  Evidence for the pathway: curator inference (PMID:10781555)
